ZP2: pathway-derived functional interactions
Reactome functional interaction network. Organism: Homo sapiens.

ZP2 is functionally linked, without direction, to [same complex, shared input] ADAM2, ADAM20, ADAM21, ADAM30, B4GALT1.
ZP2 is functionally linked, without direction, to [same complex] OVGP1, ZP1, ZP3, ZP4.